MNXR170824: reaction in the MetaNetX namespace

Reaction: pyruvate + a ribonucleoside 5'-triphosphate = a ribonucleoside 5'-diphosphate + phosphoenolpyruvate
Not balanced or not checked.
Compounds:
- pyruvate (MNXM23; chebi:15361), C3H3O3, charge -1, SMILES CC(=O)C(=O)[O-]
- a ribonucleoside 5'-triphosphate (MNXM729013; chebi:61557), C5H8O13P3*, charge -4, SMILES [*][C@@H]1O[C@H](COP(=O)([O-])OP(=O)([O-])OP(=O)([O-])[O-])[C@@H](O)[C@H]1O
- a ribonucleoside 5'-diphosphate (MNXM735700; chebi:57930), C5H8O10P2*, charge -3, SMILES [*][C@@H]1O[C@H](COP(=O)([O-])OP(=O)([O-])[O-])[C@@H](O)[C@H]1O
- phosphoenolpyruvate (MNXM73; chebi:58702), C3H2O6P, charge -3, SMILES C=C(OP(=O)([O-])[O-])C(=O)[O-]

The same reaction in each source database:
- Rhea 56960: a ribonucleoside 5'-triphosphate + pyruvate = a ribonucleoside 5'-diphosphate + phosphoenolpyruvate + H(+)
